Reaction catalysed:
- 1,5-anhydro-D-glucitol + NADP(+) = 1,5-anhydro-D-fructose + NADPH + H(+)
Rhea reactions: 1,5-anhydro-D-glucitol + NADP(+) = 1,5-anhydro-D-fructose + NADPH + H(+) (RHEA:20665)

Swiss-Prot proteins (5 in 5 organisms):
- Homo sapiens (Human): AKR1E2 (Q96JD6)
- Macaca fascicularis (Crab-eating macaque) (Cynomolgus monkey): AKR1E2 (Q4R802)
- Mus musculus (Mouse): Akr1e2 (Q9DCT1)
- Rattus norvegicus (Rat): Akr1e2 (Q5U1Y4)
- Sus scrofa (Pig): AKR1E2 (P82125)

This is EC 1.1.1.263, 1,5-anhydro-D-fructose reductase.
Other names: AF reductase
Class: Oxidoreductases (EC 1.-.-.-) > Acting on the CH-OH group of donors (EC 1.1.-.-) > With NAD(+) or NADP(+) as acceptor (EC 1.1.1.-)
Comments:
- Also reduces pyridine-3-aldehyde and 2,3-butanedione.
- Acetaldehyde, 2-dehydroglucose (glucosone) and glucuronate are poor substrates, but there is no detectable action on glucose, mannose and fructose.
